Pathway figure: Restoration of cell death by ABT-737 in cancer cells that overexpress Bcl-2 and caspase activity is blocked
Paper: Granzyme B triggers a prolonged pressure to die in Bcl-2 overexpressing cells, defining a window of opportunity for effective treatment with ABT-737. V R Sutton, et al. Cell Death Dis. 2012 Jul;3(7):e344. PMC3406577, Figure 6
Text mining of the figure suggests these Homo sapiens genes: BID, XIAP, HTRA2

Caption: Restoration of cell death by ABT-737 in cancer cells that overexpress Bcl-2 and caspase activity is blocked. GraB can activate a mitochondria-dependent pathway to cell death by cleaving Bid (left), which triggers MOMP. This pathway can be blocked by overexpression of Bcl-2. GraB can also trigger apoptosis by cleaving caspases directly (right) and this pathway can be blocked by overexpression of caspase inhibitors, such as XIAP. Cell death can therefore be achieved by the complementary pathway if only one pathway is blocked. In cases where both pathways are blocked, neutralising Bcl-2 with ABT-737 is sufficient to restore the mitochondrial pathway. This results in apoptosis by activation of caspases, which can be achieved directly via cyt c or indirectly by Smac/HtrA2 that can neutralise some caspase inhibitors. MOMP can also cause caspase-independent cell death as a consequence of mitochondrial damage. Restoration of GraB-induced MOMP by neutralising Bcl-2 will therefore cause death of the cell even if caspase activity cannot be restored
